iAF987: Energy Metabolism
Organism: Geobacter metallireducens GS-15
26 reactions and 130 genes.

- 3 ADP [cytosol] + 10 H+ [periplasm] + 3 Phosphate [cytosol] <-> 3 ATP [cytosol] + 3 H2O [cytosol] + 7 H+ [cytosol]. ATP synthase (10 protons for 3 ATP) (periplasm), encoded by atpB and atpE and atpC and atpD and atpG and atpA and atpH and atpF and atpX. MetaNetX MNXR96134.
- 2 Flavodoxin reduced + H+ + NADH + 2 NADP+ <-> 2 Flavodoxin semi oxidized + NAD+ + 2 NADPH in the cytosol. Flavodoxin : nadp reductase, encoded by sfrA and sfrB. MetaNetX MNXR99600.
- H+ + NADH -> Hydrogen + NAD+ in the cytosol. NAD-linked hydrogenase (EC 1.12.1.5, 1.12.1.2), encoded by (hoxE and hoxF and hoxU and hoxS and hoxL) or (mvhS and mvhL and mvhF and mvhP). Rhea 24639, 24637; KEGG R00700; MetaNetX MNXR101899. Closed in the default model.
- 2 Ferrocytochrome C [cytosol] + 4 H+ [cytosol] + 0.5 O2 [cytosol] -> 2 Ferricytochrome c [cytosol] + H2O [cytosol] + 2 H+ [periplasm]. Cytochrome-c oxidase (2 protons translocated) periplasm (EC 1.9.3.1), encoded by coxA and coxC and coxD and coxB. MetaNetX MNXR138189.
- Ferricytochrome c + Ferrocytochrome c C42H53FeN8O6S2 <-> Ferricytochrome b + Ferrocytochrome C in the cytosol. Cytochrome b Cytochrome c electron transfer, encoded by macA. MetaNetX MNXR138199.
- 2 Ferricytochrome b [cytosol] + Menaquinol 8 [cytosol] -> 2 Ferrocytochrome c C42H53FeN8O6S2 [cytosol] + 2 H+ [periplasm] + Menaquinone 8 [cytosol]. Cytochrome b Menaquinone oxidoreductase, encoded by cbcB. MetaNetX MNXR97034.
- FADH2 + Menaquinone 8 -> FAD + Menaquinol 8 in the cytosol. Menaquinone:FAD oxidoreductase, encoded by ((etfB-1 and etfA-1) and Gmet_0685) or ((etfA-2 and etfB-2) and Gmet_2065) or ((etfA-3 and etfB-3) and Gmet_2255) or ((Gmet_2152 and Gmet_2153) and Gmet_2070) or ((etfB-5 and etfA-5) and Gmet_1527) or ((etfA-6 and etfB-6) and Gmet_2264) or ((etfA-7 and etfB-7) and Gmet_1714) or ((etfA-8 and etfB-8) and Gmet_2267). MetaNetX MNXR99213.
- 2 H+ [cytosol] + Menaquinol 8 [cytosol] + 0.5 O2 [cytosol] -> H2O [cytosol] + 2 H+ [periplasm] + Menaquinone 8 [cytosol]. Cytochrome oxidase bd (menaquinol-8: 2 protons) (periplasm), encoded by cydB and cydA and cydC and cydD. MetaNetX MNXR97032.
- Formate [periplasm] + 3 H+ [cytosol] + Menaquinone 8 [cytosol] <-> CO2 [periplasm] + 2 H+ [periplasm] + Menaquinol 8 [cytosol]. Formate Dehydrogenase (menaquinone-8) (periplasm) 2 protons (EC 1.2.2.1), encoded by fdhE and fdnG and fdnH and fdnI. MetaNetX MNXR99482.
- 2 Ferricytochrome c [cytosol] + H+ [cytosol] + Menaquinol 8 [cytosol] -> 2 Ferrocytochrome C [cytosol] + 3 H+ [periplasm] + Menaquinone 8 [cytosol]. Menaquinone cytochrome oxidoreductase (periplasmic) 3 proton translocated / 2e-, encoded by (actA and actB1 and actB2) or (cbcV and cbcW and cbcX) or (cbcM and cbcN and cbcO and cbcP and cbcR and cbcQ). MetaNetX MNXR138201.
- Ferrocytochrome C [cytosol] + H+ [periplasm] + Periplasmic cytochromes c type oxidized [periplasm] <-> Ferricytochrome c [cytosol] + H+ [cytosol] + Periplasmic cytochromes c type - reduced [periplasm]. Periplasmic Cytochromes Intracellular cytochrome electron transfer (proton coupled, 1 H+ in), encoded by macA and ppcA. MetaNetX MNXR138713.
- Outer Membrane Cytochrome c type oxidized (high potential) [extracellular space] + Periplasmic cytochromes c type - reduced [periplasm] -> Outer Membrane Cytochrome c reduced (high potential) [extracellular space] + Periplasmic cytochromes c type oxidized [periplasm]. Outer Membrane Cytochrome Periplasmic Cytochrome redox (electrons Out), encoded by omcZ and ppcA. MetaNetX MNXR102183.
- Anode (oxidized) + Outer Membrane Cytochrome c reduced (high potential) -> Anode (reduced) + Outer Membrane Cytochrome c type oxidized (high potential) in the extracellular space. Electrode Cytochrome interaction - Anode (Electrons Out), encoded by omcZ or omcP or omcN or omcO. MetaNetX MNXR97917.
- Outer Membrane Cytochrome c type reduced 1(low potential) [extracellular space] + Periplasmic cytochromes c type oxidized [periplasm] -> Outer Membrane Cytochrome c type oxidized (low potential) [extracellular space] + Periplasmic cytochromes c type - reduced [periplasm]. Outer Membrane Cytochrome Periplasmic Cytochrome redox (electrons in), no gene assigned. MetaNetX MNXR102181.
- Cathode (reduced) + Outer Membrane Cytochrome c type oxidized (low potential) -> Cathode (Oxidized) + Outer Membrane Cytochrome c type reduced 1(low potential) in the extracellular space. Electrode Cytochrome interaction - Cathode (Electrons In), no gene assigned. MetaNetX MNXR97916.
- Outer Membrane Cytochrome c type reduced 1(low potential) [extracellular space] + Periplasmic cytochromes c type oxidized 1 [periplasm] -> Outer Membrane Cytochrome c type oxidized (low potential) [extracellular space] + Perimplasmic cytochromes c type reduced 1 [periplasm]. Outer Membrane Cytochrome Periplasmic Cytochrome redox (electrons in), no gene assigned. MetaNetX MNXR102182.
- Ferredoxin (oxidized form 4:2) [cytosol] + 2 H+ [periplasm] + 2 Perimplasmic cytochromes c type reduced 1 [periplasm] <-> Ferredoxin (reduced form 4:2) [cytosol] + 2 H+ [cytosol] + 2 Periplasmic cytochromes c type oxidized 1 [periplasm]. Ferredoxin cytochrome c reductase ( 2 protons), encoded by frx-1 or frx-2 or frx-4 or frx-5 or frx-6. MetaNetX MNXR99645.
- Ferredoxin (reduced form 4:2) + H+ + NADH + 2 NADP+ <-> Ferredoxin (oxidized form 4:2) + NAD+ + 2 NADPH in the cytosol. Ferredoxin : nadp reductase, encoded by sfrA and sfrB. MetaNetX MNXR99648.
- FADH2 + Ferredoxin (reduced form 4:2) + 2 NAD+ <-> FAD + Ferredoxin (oxidized form 4:2) + 2 NADH in the cytosol. NAD:FAD oxidoreductase, encoded by (etfB-1 and etfA-1) or (etfA-2 and etfB-2) or (etfA-3 and etfB-3) or (Gmet_2152 and Gmet_2153) or (etfB-5 and etfA-5) or (etfA-6 and etfB-6) or (etfA-7 and etfB-7) or (etfA-8 and etfB-8) or (etfB-9 and etfA-9). MetaNetX MNXR101862.
- Ferredoxin (reduced form 4:2) + 4 H+ + 4 Lipoyl carrier protein LarG + Menaquinol 8 + 2 NADPH -> 4 Dihydrolipoyl carrier protein LarG + Ferredoxin (oxidized form 4:2) + Menaquinone 8 + 2 NADP+ in the cytosol. Heterodisulfide reductase (Geobacter), encoded by hdrC and hdrB and hdrA and hdrG and hdrD and hdrE and hdrF. MetaNetX MNXR100589. Closed in the default model.
- H+ + Menaquinone 8 + NADH -> Menaquinol 8 + NAD+ in the cytosol. NADH dehydrogenase (menaquinone-8 & 0 protons), encoded by wrbA. Rhea 29243, 29246; MetaNetX MNXR101863.
- Menaquinol 8 [cytosol] -> Hydrogen [periplasm] + Menaquinone 8 [cytosol]. Hydrogenase (menaquinole, no proton translocation) (periplasm), encoded by (hyaP and hyaB and hyaL and hyaS) and (hypE and hypD and hypC and hypF and hypB and hypA). MetaNetX MNXR100756. Closed in the default model.
- 4 H+ [cytosol] + Menaquinone 8 [cytosol] + NADH [cytosol] -> 3 H+ [periplasm] + Menaquinol 8 [cytosol] + NAD+ [cytosol]. NADH dehydrogenase (menaquinone-8 & 3 protons) (periplasm) (EC 1.6.5.3), encoded by (nuoN-1 and nuoM-1 and nuoL-1 and nuoK-1 and nuoJ-1 and nuoI-1 and nuoH-1 and nuoG-1 and nuoF-1 and nuoE-1 and nuoD and nuoC and nuoB and nuoA-1) or (nuoA-2 and nuoBCD and nuoE-2 and nuoF-2 and nuoG-2 and nuoH-2 and nuoI-2 and nuoJ-2 and nuoK-2 and nuoL-2 and nuoM-2 and nuoN-2). MetaNetX MNXR101865.
- H+ + Menaquinone 8 + NADPH -> Menaquinol 8 + NADP+ in the cytosol. NADPH Quinone Reductase (Menaquinone-8), encoded by (sfrA and sfrB) or wrbA. Rhea 29116, 29115; MetaNetX MNXR101892.
- NADH + 2 Rubredoxin oxidized -> H+ + NAD+ + 2 Rubredoxin reduced in the cytosol. Rubredoxin oxidoreductase, encoded by (Gmet_3171 and Gmet_1148) or (Gmet_3241 and Gmet_1148). MetaNetX MNXR103444.
- 4 H+ + O2 + 4 Rubredoxin reduced -> 2 H2O + 4 Rubredoxin oxidized in the cytosol. Rubredoxin oxygen reductase, encoded by (Gmet_3171 and roo) or (Gmet_3241 and roo). MetaNetX MNXR104082.

Genes: atpB, atpE, atpC, atpD, atpG, atpA, atpH, atpF, atpX, coxA, coxC, coxD, coxB, macA, cydB, cydA, cydC, cydD, cbcB, actA, actB1, actB2, cbcV, cbcW, cbcX, cbcM, cbcN, cbcO, cbcP, cbcR, cbcQ, omcZ, omcP, omcN, omcO, etfB-1, etfA-1, Gmet_0685, etfA-2, etfB-2, Gmet_2065, etfA-3, etfB-3, Gmet_2255, Gmet_2152, Gmet_2153, Gmet_2070, etfB-5, etfA-5, Gmet_1527, etfA-6, etfB-6, Gmet_2264, etfA-7, etfB-7, Gmet_1714, etfA-8, etfB-8, Gmet_2267, fdhE, fdnG, fdnH, fdnI, sfrA, sfrB, frx-1, frx-2, frx-4, frx-5, frx-6, hdrC, hdrB, hdrA, hdrG, hdrD, hdrE, hdrF, hoxE, hoxF, hoxU, hoxS, hoxL, mvhS, mvhL, mvhF, mvhP, etfB-9, etfA-9, wrbA, nuoN-1, nuoM-1, nuoL-1, nuoK-1, nuoJ-1, nuoI-1, nuoH-1, nuoG-1, nuoF-1, nuoE-1, nuoD, nuoC, nuoB, nuoA-1, nuoA-2, nuoBCD, nuoE-2, nuoF-2, nuoG-2, nuoH-2, nuoI-2, nuoJ-2, nuoK-2, nuoL-2, nuoM-2, nuoN-2, ppcA, hyaP, hyaB, hyaL, hyaS, hypE, hypD, hypC, hypF, hypB, hypA, Gmet_3171, Gmet_1148, Gmet_3241, roo